Reaction: 4 a reduced ferredoxin [iron-sulfur] cluster + 4 H(+) + 2-oxospirilloxanthin + 2 O2 = 4 an oxidized ferredoxin [iron-sulfur] cluster + 2,2'-dioxospirilloxanthin + 3 H2O
Mass and charge balanced.
Compounds:
- a reduced ferredoxin [iron-sulfur] cluster (MNXM169; metacycM:Reduced-ferredoxins), Fe2S2*8, charge 1, SMILES [*][*][Fe+2]1([*][*])[S-2][Fe+3]([*][*])([*][*])[S-2]1
- H(+) (MNXM1; mnx:PROTON), H, charge 1, SMILES [H+]
- 2-oxospirilloxanthin (MNXM5487; chebi:64792), C42H58O3, charge 0, SMILES COC(C)(C)C/C=C/C(C)=C/C=C/C(C)=C/C=C/C(C)=C/C=C/C=C(C)/C=C/C=C(C)/C=C/C=C(C)/C=C/C(=O)C(C)(C)OC
- O2 (MNXM735438; chebi:15379), O2, charge 0, SMILES O=O
- an oxidized ferredoxin [iron-sulfur] cluster (MNXM178; metacycM:Oxidized-ferredoxins), Fe2S2*8, charge 2, SMILES [*][*][Fe+3]1([*][*])[S-2][Fe+3]([*][*])([*][*])[S-2]1
- 2,2'-dioxospirilloxanthin (MNXM8037; chebi:64793), C42H56O4, charge 0, SMILES COC(C)(C)C(=O)/C=C/C(C)=C/C=C/C(C)=C/C=C/C(C)=C/C=C/C=C(C)/C=C/C=C(C)/C=C/C=C(C)/C=C/C(=O)C(C)(C)OC
- H2O (WATER; mnx:WATER), H2O, charge 0, SMILES [H]O[H]

The same reaction in each source database:
- KEGG: 2-Ketospirilloxanthin + 2 Oxygen + 4 Reduced ferredoxin + 4 H+ <=> 2,2'-Diketospirilloxanthin + 3 H2O + 4 Oxidized ferredoxin
- MetaCyc: 2-oxospirilloxanthin + 4 a reduced ferredoxin [iron-sulfur] cluster + 2 dioxygen + 4 H+ => 2,2'-dioxospirilloxanthin + 4 an oxidized ferredoxin [iron-sulfur] cluster + 3 H2O

Names: 2-oxospirilloxanthin,reduced-ferredoxin:oxygen oxidoreductase (2-oxospirilloxanthin-2-one-forming); spheroidene monooxygenase
EC numbers: 1.14.15.9 (spheroidene monooxygenase)
Source identifiers: KEGG R07526, MetaCyc RXN-11653
MetaNetX MNXR111147
